Organism: Shewanella oneidensis MR-1
Source: RegPrecise 3
Regulator type: Transcription factor
Regulation mode: repressor
Size: 5 genes in 2 operons
Method: comparative genomics reconstruction; positions are relative to the first gene's start codon

Regulated operons:
Operon nrdA-nrdB-SO2417
  Sites: CCTCACTATCTTGTAT at -202 (score 3.7); ACACCATATCTTGTGT at -171 (score 5)
  nrdA (SO2415): Ribonucleotide reductase of class Ia (aerobic), alpha subunit (EC 1.17.4.1)
  nrdB (SO2416): Ribonucleotide reductase of class Ia (aerobic), beta subunit (EC 1.17.4.1)
  SO2417: Ferredoxin
Operon nrdD-nrdG
  Sites: TGCCTACATATTGTGT at -79 (score 4.3); TCACTATATGTAGTGT at -48 (score 5.2)
  nrdD (SO2834): Ribonucleotide reductase of class III (anaerobic), large subunit (EC 1.17.4.2)
  nrdG (SO2833): Ribonucleotide reductase of class III (anaerobic), activating protein (EC 1.97.1.4)

Regulon: NrdR regulon
Biological process: Deoxyribonucleotide biosynthesis
Effector: Deoxyribonucleotides
Regulator family: NrdR
Regulator locus tag: SO3470
Regulog: NrdR - Shewanellaceae
